Pathway: xylan degradation
Organism: Aspergillus fischeri (strain ATCC 1020 / DSM 3700 / CBS 544.65 / FGSC A1164 / JCM 1740 / NRRL 181 / WB 181) (Neosartorya fischeri)

Class: Glycan degradation

Member: Probable acetylxylan esterase A, gene axeA, UniProt A1DBP9, EC 3.1.1.72
  Deacetylation of xylans and xylo-oligosaccharides.
  Location: Secreted
  Function: Acetylxylan esterase involved in the hydrolysis of xylan, a major structural heterogeneous polysaccharide found in plant biomass representing the second most abundant polysaccharide in the biosphere, after cellulose. Degrades acetylated xylans by cleaving acetyl side groups from the hetero-xylan backbone (By similarity).
Member: Probable endo-1,4-beta-xylanase A, gene xlnA, UniProt A1DJ52, EC 3.2.1.8
  Endohydrolysis of (1->4)-beta-D-xylosidic linkages in xylans.
  Location: Secreted
Member: Probable endo-1,4-beta-xylanase B, gene xlnB, UniProt A1DNU5, EC 3.2.1.8
  Endohydrolysis of (1->4)-beta-D-xylosidic linkages in xylans.
  Location: Secreted
  Function: Endo-1,4-beta-xylanase involved in the hydrolysis of xylan, a major structural heterogeneous polysaccharide found in plant biomass representing the second most abundant polysaccharide in the biosphere, after cellulose.
Member: Probable endo-1,4-beta-xylanase C, gene xlnC, UniProt A1CX14, EC 3.2.1.8
  Endohydrolysis of (1->4)-beta-D-xylosidic linkages in xylans.
  Location: Secreted
Member: Probable exo-1,4-beta-xylosidase xlnD, gene xlnD, UniProt A1DJS5, EC 3.2.1.37
  Hydrolysis of (1->4)-beta-D-xylans, to remove successive D-xylose residues from the non-reducing termini.
  Location: Secreted
